ZNF273 (zinc finger protein 273)
Homo sapiens, CollecTRI2

Regulator class: DNA-binding transcription factor
Content: signed links from curated resources and from text mining of abstracts (ExTRI2); counts in brackets are statements of an increase or a decrease

Activated targets (1):
- CNBP (CCHC-type zinc finger nucleic acid binding protein): ExTRI2; PMID 14505273
